Organism: Homo sapiens
Category: Metabolite Pathway / Metabolic

## Description
Phytanic acid, a branched chain fatty acid, is an important component of fatty acid intake, occuring in meat, fish and dairy products. Due to its methylation, it cannot be a substrate for acyl-CoA dehydrogenase and cannot enter the mitochondrial beta oxidation pathway. Phytanic acid is instead activated to its CoA ester form by a CoA synthetase to phytanoyl-CoA, where it can begin the first cycle of alpha oxidation. Phytanoyl-CoA is a substrate for a specific alpha-hydroxylase (Phytanoyl-CoA hydroxylase), which adds a hydroxyl group to the α-carbon of phytanic acid, creating the 19-carbon homologue, pristanic acid. Pristanic acid then undergoes further metabolism through beta oxidation.

## Proteins
Phytanoyl-CoA dioxygenase, peroxisomal (PHYH, O14832); Very long-chain acyl-CoA synthetase (SLC27A2, O14975); Fatty aldehyde dehydrogenase (ALDH3A2, P51648); ATP-binding cassette sub-family D member 1 (ABCD1, P33897); ATP-binding cassette sub-family D member 2 (ABCD2, Q9UBJ2); 2-hydroxyacyl-CoA lyase 1 (HACL1, Q9UJ83)

## Metabolites
2-Hydroxyphytanoyl-CoA; Acetyl-CoA; Adenosine diphosphate; Adenosine triphosphate; Carbon dioxide; Coenzyme A; Formyl-CoA; Isobutyryl-CoA; NAD; NADH; Oxoglutaric acid; Oxygen; Phytanic acid; Phytanoyl-CoA; Pristanal; Pristanic acid; Propionyl-CoA; Pyrophosphate; Succinic acid; Water

## Reactions and transport
1. Phytanic acid + Adenosine triphosphate + Coenzyme A => Phytanoyl-CoA + Adenosine diphosphate + Pyrophosphate; enzyme: Very long-chain acyl-CoA synthetase (SLC27A2); in Cytoplasm
2. Transport: Phytanoyl-CoA [Cytoplasm] => Phytanoyl-CoA [Peroxisome]; transporter: ATP-binding cassette sub-family D (ABCD1, ABCD2)
3. Oxygen + Oxoglutaric acid + Phytanoyl-CoA => Succinic acid + Carbon dioxide + 2-Hydroxyphytanoyl-CoA; enzyme: Phytanoyl-CoA dioxygenase, peroxisomal (PHYH); EC 1.14.11.18; in Peroxisome
4. 2-Hydroxyphytanoyl-CoA => Pristanal + Formyl-CoA; enzyme: 2-hydroxyacyl-CoA lyase 1 (HACL1); EC 4.1.-.-; in Peroxisome
5. Water + Pristanal + NAD => Pristanic acid + NADH; enzyme: Fatty aldehyde dehydrogenase (ALDH3A2); EC 1.2.1.3; in Peroxisome

## Linked pathways
Beta Oxidation via Pristanic acid, Acetyl-CoA, Propionyl-CoA, Isobutyryl-CoA

## References
PMID 10198260, PMID 14702039, PMID 16572171, PMID 9326939, PMID 9326940, PMID 10051602, PMID 10468558, PMID 11042152, PMID 8528251, PMID 9027499, PMID 9070922

Pathway: Phytanic Acid Peroxisomal Oxidation (SMP0000450, PW000041)